Text mining of the figure suggests these Homo sapiens genes: IFNAR1, IFNAR2, TYK2, JAK1, TLR3, TLR4, KY, TBK1, MX1, STAT1, STAT2

Caption: An overview of the inhibition of the type I interferon (IFN) induction and signaling pathways by viral proteins of KSHV. Following KSHV infection of cells, specific TLRs are activated, initiating the recruitment of adaptor proteins like TRIF. TRIF mediates the subsequent recruitment and activation of virus-mediated kinases (TBK1 and IKKε), triggering the phosphorylation of IRF-3. Phosphorylated IRF-3 homodimerizes, translocates to the nucleus, and binds to the histone transacetylase complex (p300/CBP). The expression of IFN-β is turned on subsequent to the binding of the IRF-3-p300/CBP complex to specific IFN-β promoter sites. TBK1 and IKKε also phosphorylate IRF-7, which translocates to the nucleus subsequent to homodimerization, binding to specific IFN-α promoter sites and triggering its transcription. IRF-7 can also heterodimerize with IRF-3, and this complex also translocates to the nucleus to activate the IFN-β promoter. The newly expressed IFN-α/β genes bind to the IFN-α receptor (IFNAR1 and IFNAR2) in both paracrine and autocrine manners, resulting in the phosphorylation and activation of IFNAR-associated Janus kinases (Tyk2 and Jak1) and the downstream STAT1 and STAT2. Phosphorylated STATs recruit and associate with IRF-9, generating the ISGF3 complex. This complex translocates to the nucleus, binds to ISRE, inducing the activation of the antiviral effectors (ISGs, including MxA, OAS, PKR, IRF-7, and others). Recruitment of TRIF to the TLRs also activates the IKK complex group of enzymes (IKKα, IKKβ, and IKKγ) that mediate the nuclear translocation of NF-κB, essential for IFN-β promoter activation. The different modalities of action of a plethora of KSHV viral proteins (indicated within wavy-outlined ovals) at different stages of the type I IFN induction and signaling pathways (as discussed in the review) are also illustrated here. Thus, the viral proteins interfering with the type I IFN induction pathway are (i) vGPCR, vIRF-1, and RTA, which interfere with the TLR signaling/activation pathways; (ii) ORF45, which interferes with IRF-7 activation pathways, and RTA, also targeted against IRF-7; (iii) K8 (K-bZIP), ORF36, vIRF-1, vIRF-2, and LANA, which interfere with activation of the IFN-β promoter through multiple mechanisms; (iv) vIRF-3, which interferes with the transcriptional ability of IRF-7; and (v) KSHV-encoded and host cellular miRNAs, which also interfere with the type I IFN induction pathway. Among the KSHV proteins interfering with the type I IFN signaling pathways are (i) RIF, which inhibits phosphorylation of IFNAR-associated Janus kinases (Tyk2 and Jak1) and the downstream STATs, and (ii) vIRF-2, which interferes with activation of specific antiviral ISGs. Interestingly, vIRF-3 inhibits the activation of IKKβ, thus hindering the nuclear translocation of NF-κB, a protein necessary for IFN-β activation.
Paper: Evasion and Subversion of Interferon-Mediated Antiviral Immunity by Kaposi's Sarcoma-Associated Herpesvirus: an Overview  . Narayanan Sathish, et al. J Virol. 2011 Nov;85(21):10934-10944. PMC3194983, Fig. 1
Pathway figure: Inhibition of the type I interferon (IFN) induction and signaling pathways by viral proteins of KSHV
